L-valine biosynthesis in Cupriavidus metallidurans (strain ATCC 43123 / DSM 2839 / NBRC 102507 / CH34) (Ralstonia metallidurans)

Class: Amino-acid biosynthesis

Sub-pathway: L-valine from pyruvate
Step 2 of 4: Ketol-acid reductoisomerase (NADP(+)), gene ilvC (Rmet_0913), UniProt Q1LPX7, EC 1.1.1.86
  (2R)-2,3-dihydroxy-3-methylbutanoate + NADP(+) = (2S)-2-acetolactate + NADPH + H(+) [RHEA:22068]
  (2R,3R)-2,3-dihydroxy-3-methylpentanoate + NADP(+) = (S)-2-ethyl-2-hydroxy-3-oxobutanoate + NADPH + H(+) [RHEA:13493]
  Cofactors: Mg(2+)
  Function: Involved in the biosynthesis of branched-chain amino acids (BCAA). Catalyzes an alkyl-migration followed by a ketol-acid reduction of (S)-2-acetolactate (S2AL) to yield (R)-2,3-dihydroxy-isovalerate. In the isomerase reaction, S2AL is rearranged via a Mg-dependent methyl migration to produce 3-hydroxy-3-methyl-2-ketobutyrate (HMKB). In the reductase reaction, this 2-ketoacid undergoes a metal-dependent reduction by NADPH to yield (R)-2,3-dihydroxy-isovalerate.
  Evidence for the pathway: by sequence model
